Left side:
- a beta-D-glucosylceramide [β-D-glucosylceramide]: CHEBI:83264; formula C10H17NO8R2, charge 0; SMILES *C(=O)N[C@@H](CO[C@@H]1O[C@H](CO)[C@@H](O)[C@H](O)[C@H]1O)[C@@H](*)O
- H2O [water]: CHEBI:15377; formula H2O, charge 0; SMILES O
Right side:
- a  beta-D-glucosyll-(1<->1')-sphingoid base [β-D-glucosylsphingoid base]: CHEBI:229211; formula C9H19NO7R, charge 1; SMILES *[C@@H](O)[C@@H]([NH3+])CO[C@@H]1O[C@H](CO)[C@@H](O)[C@H](O)[C@H]1O
- a fatty acid [fatty acid anion]: CHEBI:28868; formula CO2R, charge -1; SMILES *C(=O)[O-]
Reaction SMILES (left to right): *C(=O)N[C@@H](CO[C@@H]1O[C@H](CO)[C@@H](O)[C@H](O)[C@H]1O)[C@@H](*)O.[H]O[H]>>*[C@@H](O)[C@@H]([NH3+])CO[C@@H]1O[C@H](CO)[C@@H](O)[C@H](O)[C@H]1O.*C(=O)[O-]
Status: approved, chemically balanced.

Literature: PMID:10951276, PMID:10970788

These participants make up RHEA:78531: a beta-D-glucosylceramide + H2O = a  beta-D-glucosyll-(1<->1')-sphingoid base + a fatty acid
General form of 1 reaction(s):
- a beta-D-glucosyl-(1<->1')-N-acylsphing-4-enine + H2O = beta-D-glucosyl-(1<->1)-sphing-4-enine + a fatty acid (RHEA:30915)
